sucrose degradation III (sucrose invertase)

Organisms with evidence: Manihot esculenta, Glycine max, Arabidopsis thaliana, Cucumis melo, Hordeum vulgare, Musa acuminata, Nicotiana tabacum, Oryza sativa, Pisum sativum, Solanum tuberosum, Spinacia oleracea
Source: PlantCyc 17.0

Steps:
1. sucrose + H2O => β-D-fructofuranose + D-glucopyranose (EC 3.2.1.26, 3.2.1.48; 3.2.1.48-RXN)
   enzyme: neutral/alkaline invertase [Arabidopsis thaliana], encoded by CINV2 (AT4G09510); evidence: PMID 17220200. Note: CINV2 appears to function as a neutral invertase based on the phenotype of a cinv1/cinv2 double mutant ([PMID 19470642] cf ). It is predicted to be a cytosolic enzyme. CINV1, CINV2, and possibly other cytosolic invertases may play an important role in supplying carbon from sucrose to non-photosynthetic tissues [PMID 19470642].
   enzyme: invertase [Arabidopsis thaliana], encoded by cwINV4 (AT2G36190); located in cell wall (sensu Viridiplantae); evidence: PMID 19861655. Note: cwINV4 appears to function as a cell wall invertase based on the phenotype of cwinv4 mutants. In addition, visualization of a cwINV4:GFP fusion protein provided some evidence of a cell wall localization for the protein. cwINV4 transcripts are expressed at high levels in lateral and median nectaries and this enzyme plays an important role in nectar production.
   enzyme: neutral/alkaline invertase [Arabidopsis thaliana], encoded by CINV1 (AT1G35580); located in cytosol, membrane, nucleus; evidence: PMID 17220200, 21441406, 19470642. Note: CINV1 functions as an alkaline/neutral invertase in in vitro assays and plants with a mutation in the CINV1 gene have reduced invertase activity [PMID 17220200, 21441406]. The question of whether this enzyme should be categorized as neutral or alkaline has not yet been conclusively determined because different pH optima were reported in two different papers. One falls in the neutral range (pH 7.0-8.0) while the other falls into the alkaline range (pH ~9.5). However, the Km values for sucrose reported in the two papers are quite similar: (~9.9 mM) and (8.4 mM). The enzyme appears to be primarily cytosolic, but can also be detected in the nucleus and at membranes when expressed as an RFP fusion protein. CINV1, CINV2, and possibly other cytosolic invertases may play an important role in supplying carbon from sucrose to non-photosynthetic tissues. atinvg mutants have reduced root growth, reduced invertase activity, and increased expression of antioxidant genes under basal conditions. The levels of CINV1 / A/N-InvG transcripts rise in response to a hydrogen peroxide treatment. These findings suggest that A/N-InvG may play a role in maintaining reactive oxygen species homeostasis in Arabidopsis cells. CINV1 / A/N-INVG has been shown to interact with PIP5K9, a phosphatidylinositol monophosphate kinase.
   enzyme: sucrose invertase [Oryza sativa], gene not recorded; evidence: PMID 7951078. Note: 4 isoforms of invertase have been reported in rice grain. One is cell wall localized. The molecular weights of the isoforms are 42, 60, 64, and 260 KDa. The optimum pH of the isoforms range from 3.5 to 7.0. Their Km for sucrose range from 0.9 to 70.1 mM.
   enzyme: invertase [Arabidopsis thaliana], encoded by AT3G13790
   enzyme: neutral invertase [Arabidopsis thaliana], encoded by A/N-InvA (AT1G56560); located in mitochondrion; evidence: PMID 21441406. Note: A/N-InvA is a neutral invertase that breaks sucrose down into D-fructose and α-D-glucopyranose, based on in vitro assays using recombinant A/N-InvA and on enzyme assays performed using atinva mutants. A/N-InvA is member of the larger family of alkaline/neutral invertases (GH100). GFP-tagged A/N-InvA localizes to the mitochondria. It is unclear what role the enzyme plays in that compartment, but it might be involved in interactions with mitochrondrial-associated hexokinases. atinva mutants have reduced root growth, reduced invertase activity, and increased expression of antioxidant genes under basal conditions. The levels of A/N-InvA transcripts rise in response to a hydrogen peroxide treatment. These findings suggest that A/N-InvA may play a role in maintaining reactive oxygen species homeostasis in Arabidopsis cells.
   enzyme: alkaline/neutral invertase [Arabidopsis thaliana], encoded by A/N-InvE (AT5G22510); located in chloroplast; evidence: PMID 20304912, 18034262. Note: A/N-INV-E is an alkaline/neutral invertase based on in vitro assays using recombinant protein and experiments performed with inve (SALK_138953) mutants. Recombinant A/N-InvE cannot hydrolyze other disaccharides (maltose, lactose, trehalose, cellobiose, and galactinol) in vitro. Fluorescently-tagged A/N-InvE localizes to the chloroplast. Therefore, a truncated version of the protein lacking the putative signal peptide was used for the in vitro assays. A/N-InvE is implicated in the development of the photosynthetic apparatus and nitrogen assimilation in seedlings. inve mutants also have reduced starch contents suggesting that this enzyme might be involved in carbohydrate storage and/or remobilization processes and may play a role in inter-organeller carbon flows.
2. D-glucopyranose + ATP => D-glucopyranose 6-phosphate + ADP + H+ (EC 2.7.1.1, 2.7.1.2; GLUCOKIN-RXN)
   enzyme: glucokinase [Arabidopsis thaliana], encoded by AT1G50460, AT3G20040, AT4G37840
   enzyme: glucokinase//fructokinase [Arabidopsis thaliana], encoded by AT1G47840
   enzyme: hexokinase [Arabidopsis thaliana], encoded by HXK1 (AT4G29130); evidence: PMID 10402427, 9014361, 16376570. Note: The Arabidopsis thaliana gene HXK1 was selected for its ability to complement the phenotype of the hxk1 hxk2 yeast double mutant, which completely lacks hexokinase (HXK) activity. The gene allowed the recombinant yeast strains to grown on media supplemented with fructose. In spite of their ability to confer fructose utilization to the recombinant yeast, the enzyme encoded by this gene is unlikely to be a fructokinase as it is able to phosphorylate glucose (data not shown ). However, a later study showed that the enzyme was indeed able to catalyze the phosphorylation of both glucose and fructose, although the enzyme shows a definite preference for the former.
   enzyme: hexokinase [Nicotiana tabacum], encoded by Hxk2; evidence: PMID 15670855. Note: A cDNA was isolated from a cDNA library of Nicotiana tabacum leaves. The protein was shown to be targeted to the stroma of tobacco chloroplasts in in vitro assays. The protein is processed from a precursor size of 55 kDa to a mature size of 52 kDa. The gene, placed under control of the constitutive 35S CaMV promoter, was transformed into tobacco plants where it was shown to lead to up to sixfold increase in hexokinase activity. The enzyme activity was tested for its substrate specificity. The enzyme was shown to be able to catalyze the phosphorylation of glucose, fructose and mannose.
   enzyme: hexokinase [Arabidopsis thaliana], encoded by HXK2 (AT2G19860); evidence: PMID 9014361, 10402427. Note: The Arabidopsis thaliana gene HXK2 was selected for its ability to complement the phenotype of the hxk1 hxk2 yeast double mutant, which completely lacks hexokinase (HXK) activity. The gene allowed the recombinant yeast strains to grown on media supplemented with fructose. In spite of their ability to confer fructose utilization to the recombinant yeast, the enzyme encoded by this gene is unlikely to be a fructokinase as it is able to phosphorylate glucose (data not shown in ). A later study showed that its paralog hexokinase//glucokinase//fructokinase was indeed able to catalyze the phosphorylation of both glucose and fructose, although the enzyme shows a definite preference for the former. This, however, has not been demonstrated for the enzyme encoded by HXK2.
3. α-D-glucose 6-phosphate <=> β-D-fructofuranose 6-phosphate (EC 5.3.1.9; PGLUCISOM-RXN)
   enzyme: glucose-6-phosphate isomerase [Spinacia oleracea], encoded by GPIS; evidence: PMID 9651529. Note: Higher plants have two isoforms of glucose-6-phosphate isomerase, a cytosolic enzyme and a chloroplast enzyme. Both have been purified from spinach. The protein sequences were used to clone the corresponding cDNAs.
   enzyme: phosphoglucose isomerase [Arabidopsis thaliana], encoded by PGI1 (AT4G24620); evidence: PMID 10806248. Note: An Arabidopsis mutant (pgi1-1) with a missense mutation of the PGI1 gene has a reduced plastidic phosphoglucose isomerase (PGI) activity representing only 6.5% of that of the wild-type. The mutant is deficient in starch synthesis.
   enzyme: phosphoglucose isomerase [Musa acuminata], gene not recorded; evidence: PMID 11758906. Note: A protein with phosphoglucose isomerase activity was partially purified from the pulp of peeled banana Musa acuminata fruits. In fact, the purification procedure revealed two pools with the same activity. Those pools were named Pool Sephacryl 1 (PGI1) and Pool Sephacryl 2 (PGI2), and represent protein fraction of higher and lower ionic strength, respectively. PGI1 has an pI value of 5.15. The activities of both pools are relatively similar (in the 700-900 μmol glucose 6-phosphate.h^-1 range) but differ in terms of heat-resistance, with PGI1 being most heat-resistant (70% of original activity remains after 10 min at 56°C).
   enzyme: phosphoglucose isomerase [Musa acuminata], gene not recorded; evidence: PMID 11758906. Note: A protein with phosphoglucose isomerase activity was partially purified from the pulp of peeled banana Musa acuminata fruits. In fact, the purification procedure revealed two pools with the same activity. Those pools were named Pool Sephacryl 1 (PGI1) and Pool Sephacryl 2 (PGI2), and represent protein fraction of higher and lower ionic strength, respectively. PGI2 has an pI value of 6.41. The activities of both pools are relatively similar (in the 700-900 μmol glucose 6-phosphate.h^-1 range) but differ in terms of heat-resistance, with PGI2 being least heat-resistant (30% of original activity remains after 10 min at 56°C).
   enzyme: phosphohexose isomerase [Triticum aestivum], gene not recorded; inhibited by Hg2+, D-gluconate 6-phosphate (competitive), Ni2+, Zn2+, D-ribose 5-phosphate (competitive), D-ribulose 5-phosphate (competitive), Sr2+, Cd2+; evidence: PMID 2341161. Note: An amyloplastic protein with phosphohexose isomerase activity was partially purified from the immature endosperm of wheat (Triticum aestivum) grains collected 26 days after anthesis. The enzyme was purified 133-fold, and its kinetic characteristics were determined. Although the enzyme showed a pH optimum around 8.6, it retained a relatively high activity upto pH 10.0. The enzyme displayed typical hyperbolical kinetics with both β-D-glucose 6-phosphate and β-D-fructofuranose 6-phosphate. pH affected the Km (F6P): whereas the Km (F6P) remained the same at pH 7.0 and 8.6, its value was much higher (390 μM) at pH 9.5. The purified enzyme was stable at 4 C for more than a month and did not lost any activity when incubated at 40 C for 15 min, but lost 50% activity at 55 C. The F6P/G6P ratio was determined as approximately 3:1, suggesting that this enzyme is involved in starch biosynthesis. A number of inhibitors were tested, out of which only D-gluconate 6-phosphate (Ki 180 μM), D-ribose 5-phosphate (Ki 140 μM) and D-ribulose 5-phosphate (Ki 130 μM) were physiologically significant. A number of pentose phosphate pathway intermediates did show inhibitory activity towards the enzyme, which was however not deemed physiologically significant.
4. β-D-fructofuranose + ATP => H+ + β-D-fructofuranose 6-phosphate + ADP (EC 2.7.1.4; FRUCTOKINASE-RXN)
   enzyme: fructokinase [Arabidopsis thaliana], encoded by AT1G50460, AT1G47840, AT3G20040, AT4G37840
   enzyme: hexokinase [Arabidopsis thaliana], encoded by HXK1 (AT4G29130); evidence: PMID 10402427, 9014361, 16376570. Note: The Arabidopsis thaliana gene HXK1 was selected for its ability to complement the phenotype of the hxk1 hxk2 yeast double mutant, which completely lacks hexokinase (HXK) activity. The gene allowed the recombinant yeast strains to grown on media supplemented with fructose. In spite of their ability to confer fructose utilization to the recombinant yeast, the enzyme encoded by this gene is unlikely to be a fructokinase as it is able to phosphorylate glucose (data not shown ). However, a later study showed that the enzyme was indeed able to catalyze the phosphorylation of both glucose and fructose, although the enzyme shows a definite preference for the former.
   enzyme: fructokinase [Nicotiana tabacum], encoded by Hxk2; evidence: PMID 15670855. Note: A cDNA was isolated from a cDNA library of Nicotiana tabacum leaves. The protein was shown to be targeted to the stroma of tobacco chloroplasts in in vitro assays. The protein is processed from a precursor size of 55 kDa to a mature size of 52 kDa. The gene, placed under control of the constitutive 35S CaMV promoter, was transformed into tobacco plants where it was shown to lead to up to sixfold increase in hexokinase activity. The enzyme activity was tested for its substrate specificity. The enzyme was shown to be able to catalyze the phosphorylation of glucose, fructose and mannose.
   enzyme: fructokinase [Hordeum vulgare], gene not recorded (protein fructokinase-II). Note: The metabolism of fructose from sucrose involves in its first step the irreversible phosphorylation of fructose by fructokinases. The purification of fructokinases from barley leaf extract led to the isolation of three isoenzymes designated fructokinase Ia and Ib and fructokinase II (FK-Ia, FK-Ib and FK-II), which were shown to allow the conversion of fructose into fructose-6-phosphate. Although these enzymes were isolated from highly purified preparations, they were not entirely homogeneous. Unlike FK-Ia and FK-Ib, the regulation of FK-II activity is not dependent upon fructose levels. At 20 mM concentration, fructose only slightly inhibits FK-II activity. This potentially indicates that the activity of FK-II might predominate when in vivo fructose concentrations are elevated. It was also shown that although FK-II could use UTP instead of ATP, it would do so with a Km 10-fold higher than that for ATP but a Vmax 5-fold lower. The enzyme activity was shown to require a monovalent cation (K+). Sucrose, glucose, fructose-1,6-biphosphate and glucose-1,6-biphosphate were shown to have no effect on the activity of FK-Ia when ATP and fructose were used as substrates.
   enzyme: fructokinase [Hordeum vulgare], gene not recorded (protein fructokinase-Ib); inhibited by D-fructose. Note: The metabolism of fructose from sucrose involves in its first step the irreversible phosphorylation of fructose by fructokinases. The purification of fructokinases from barley leaf extract led to the isolation of three isoenzymes designated fructokinase Ia and Ib and fructokinase II (FK-Ia, FK-Ib and FK-II), which were shown to allow the conversion of fructose into fructose-6-phosphate. Although these enzymes were isolated from highly purified preparations, they were not entirely homogeneous. The regulation of FK-Ib activity is highly dependent upon fructose levels. At 20 mM concentration, fructose inhibits FK-Ib activity. It was also shown that FK-Ib could use UTP instead of ATP with a Km about 10-fold that for ATP and a Vmax about 50% than that for ATP. The enzyme activity was shown to require a monovalent cation (K+). Sucrose, glucose, fructose-1,6-biphosphate and glucose-1,6-biphosphate were shown to have no effect on the activity of FK-Ib when ATP and fructose were used as substrates.
   enzyme: fructokinase [Hordeum vulgare], gene not recorded (protein fructokinase-Ia); inhibited by D-fructose. Note: The metabolism of fructose from sucrose involves in its first step the irreversible phosphorylation of fructose by fructokinases. The purification of fructokinases from barley leaf extract led to the isolation of three isoenzymes designated fructokinase Ia and Ib and fructokinase II (FK-Ia, FK-Ib and FK-II), which were shown to allow the conversion of fructose into fructose-6-phosphate. Although these enzymes were isolated from highly purified preparations, they were not entirely homogeneous. The regulation of FK-Ia activity is highly dependent upon fructose levels. At 20 mM concentration, fructose inhibits FK-Ia activity. It was also shown that although FK-Ia could use UTP instead of ATP, it would do so with a Km 5-fold higher than that for ATP but a Vmax 5-fold lower. The enzyme activity was shown to require a monovalent cation (K+). Sucrose, glucose, fructose-1,6-biphosphate and glucose-1,6-biphosphate were shown to have no effect on the activity of FK-Ia when ATP and fructose were used as substrates.
   enzyme: fructokinase [Solanum lycopersicum], gene not recorded (protein fructokinase I); inhibited by D-fructose, β-D-fructofuranose 6-phosphate (noncompetitive). Note: The metabolism of fructose from sucrose involves in its first step the irreversible phosphorylation of fructose by fructokinases. The purification of fructokinases from young tomatoes led to the isolation of two isoenzymes designated fructokinase I and II (FKI and FKII), which were shown to allow the conversion of fructose into fructose-6-phosphate. The regulation of FKI activity is highly dependent upon fructose levels. At low levels (0.05-0.2 mM) fructose acts as a non-competitive inhibitor with respect to ATP. This inhibition changed to uncompetitive when higher concentrations (0.5-10 mM) of fructose were used. These data indicated that substrate addition is ordered, with ATP being added first. Similarly, ADP acted as a non-competitive inhibitor with respect to ATP in 0.5 mM fructose and as an uncompetitive inhibitor in 3 mM fructose. Fructose-6-phosphate only acted as a weak non-competitive inhibitor with respect to fructose. This enzyme was shown to have two isoelectric points of 6.42 and 6.55.
   enzyme: fructokinase [Solanum lycopersicum], gene not recorded (protein fructokinase (recombinant)); inhibited by β-D-fructofuranose 6-phosphate (noncompetitive), D-fructose
   enzyme: fructokinase [Solanum lycopersicum], gene not recorded (protein fructokinase II); inhibited by ADP, β-D-fructofuranose 6-phosphate (noncompetitive), D-fructose. Note: The metabolism of fructose from sucrose involves in its first step the irreversible phosphorylation of fructose by fructokinases. The purification of fructokinases from young tomatoes led to the isolation of two isoenzymes designated fructokinase I and II (FKI and FKII), which were shown to allow the conversion of fructose into fructose-6-phosphate. The regulation of FKII activity is highly dependent upon fructose levels. At low levels (0.05-0.2 mM) fructose acts as a non-competitive inhibitor with respect to ATP. This inhibition changed to uncompetitive when higher concentrations (0.5-10 mM) of fructose were used. These data indicated that substrate addition is ordered, with ATP being added first. Similarly, ADP acted as a non-competitive inhibitor with respect to ATP in 0.5 mM fructose and as an uncompetitive inhibitor in 3 mM fructose. Fructose-6-phosphate only acted as a weak non-competitive inhibitor with respect to fructose. This enzyme was shown to have two isoelectric points of 6.07 and 6.55.
   follows step 1

Genes (15): CINV2, cwINV4, CINV1, AT3G13790, A/N-InvA, A/N-InvE, AT1G50460, AT1G47840, HXK1, Hxk2, AT3G20040, HXK2, AT4G37840, GPIS, PGI1

Identifier: PWY-621
Pathway class: Sucrose Degradation
Part of: superpathway of sucrose and starch metabolism I (non-photosynthetic tissue)
Linked pathways: β-D-fructofuranose 6-phosphate -> glycolysis IV; α-D-glucose 6-phosphate -> starch biosynthesis; α-D-glucopyranose 1-phosphate -> starch biosynthesis
Expected taxonomic range: Viridiplantae
References: PMID 1575518, 11525517, 8220487, 19298882, 17720581

Summary:
In plants, sucrose is cleaved by either invertase or sucrose synthase. Invertase activity is found in the cytoplasm, vacuole, and apoplast, whereas sucrose cleavage by sucrose synthase is only found in the cytoplasm. Hexoses derived from sucrose degradation are used to meet the energy and substrate requirements for plant growth or are used in the synthesis of fructans, starch, and cellulose.
